YhcF regulon
Lactobacillus plantarum WCFS1, RegPrecise 3

Biological process: Multidrug resistance; Multidrug efflux
Regulator family: GntR/Others
Regulator locus tag: lp_2615
Regulog: YhcF - Lactobacillaceae
Regulator type: Transcription factor
Size: 3 genes in 1 operons
Method: comparative genomics reconstruction; positions are relative to the first gene's start codon

Regulated operons:
- yhcF-yhcG-yhcI. Site: ATTGTAATAGAAAAATAGAACACT at -39 (score 6.1). Genes: yhcF (lp_2615): Transcriptional regulator, GntR family; yhcG (lp_2614): ABC-type multidrug transport system, ATPase component; yhcI (lp_2613): ABC-type multidrug transport system, permease component.
